S-Nitroso-N-Acetylpenicillamine
organism not stated, Comparative Toxicogenomics Database, MeSH D026423

S-Nitroso-N-Acetylpenicillamine results in decreased secretion of protein:
- AGT, EDN1 (PMID 10993771)

Interactions in context:
- [1H-(1,2,4)oxadiazolo(4,3-a)quinoxalin-1-one co-treated with Dithiothreitol] inhibits the reaction [[S-Nitroso-N-Acetylpenicillamine results in increased abundance of Nitric Oxide] inhibits the reaction [TNF protein results in increased activity of CASP8 protein]] (PMID 10792026)
- 1H-(1,2,4)oxadiazolo(4,3-a)quinoxalin-1-one inhibits the reaction [[S-Nitroso-N-Acetylpenicillamine results in increased abundance of Nitric Oxide] inhibits the reaction [TNF protein results in increased activity of CASP8 protein]] (PMID 10792026)
- [S-Nitroso-N-Acetylpenicillamine results in increased abundance of Nitric Oxide] inhibits the reaction [TNF protein results in increased activity of CASP8 protein] (PMID 10792026)
- S-Nitroso-N-Acetylpenicillamine inhibits the reaction [[2-amino-5,6-dihydro-6-methyl-4H-1,3-thiazine results in decreased activity of NOS2 protein] results in decreased susceptibility to [manganese chloride co-treated with IFNG protein co-treated with TNF protein]] (PMID 18041089)
- [S-Nitroso-N-Acetylpenicillamine results in increased abundance of Nitric Oxide] which affects the metabolism of JUN protein (PMID 10811113)
- [S-Nitroso-N-Acetylpenicillamine results in increased abundance of Nitric Oxide] inhibits the reaction [TNF protein promotes the reaction [TNFRSF1A protein binds to TRADD protein]] (PMID 10792026)
- [S-Nitroso-N-Acetylpenicillamine results in increased abundance of Nitric Oxide] inhibits the reaction [TNF protein results in increased abundance of Ceramides] (PMID 10792026)

Effects on cell and tissue processes:
- 1H-(1,2,4)oxadiazolo(4,3-a)quinoxalin-1-one inhibits the reaction [S-Nitroso-N-Acetylpenicillamine inhibits the reaction [TNF protein results in increased apoptotic DNA fragmentation]], in U937 Cells (PMID 10792026)
- N-acetylsphingosine inhibits the reaction [[S-Nitroso-N-Acetylpenicillamine results in increased abundance of Nitric Oxide] inhibits the reaction [TNF protein results in increased apoptotic DNA fragmentation]], in U937 Cells (PMID 10792026)
- [S-Nitroso-N-Acetylpenicillamine results in increased abundance of Nitric Oxide] inhibits the reaction [TNF protein results in increased apoptotic DNA fragmentation], in Human Umbilical Vein Endothelial Cells (PMID 9738946)
- [S-Nitroso-N-Acetylpenicillamine results in increased abundance of Nitric Oxide] inhibits the reaction [TNF protein results in increased apoptotic DNA fragmentation], in U937 Cells (PMID 10792026)
- 1H-(1,2,4)oxadiazolo(4,3-a)quinoxalin-1-one inhibits the reaction [S-Nitroso-N-Acetylpenicillamine inhibits the reaction [TNF protein results in increased apoptotic process]], in U937 Cells (PMID 10792026)
- N-acetylsphingosine inhibits the reaction [[S-Nitroso-N-Acetylpenicillamine results in increased abundance of Nitric Oxide] inhibits the reaction [TNF protein results in increased apoptotic process]], in U937 Cells (PMID 10792026)
- S-Nitroso-N-Acetylpenicillamine inhibits the reaction [6-anilino-5,8-quinolinedione promotes the reaction [TNF protein results in increased apoptotic process]], in Human Umbilical Vein Endothelial Cells (PMID 9738946)
- [S-Nitroso-N-Acetylpenicillamine results in increased abundance of Nitric Oxide] inhibits the reaction [TNF protein results in increased apoptotic process], in Human Umbilical Vein Endothelial Cells (PMID 9738946)
- [S-Nitroso-N-Acetylpenicillamine results in increased abundance of Nitric Oxide] inhibits the reaction [TNF protein results in increased apoptotic process], in U937 Cells (PMID 10792026)
